Target: GBP4
Organism: Homo sapiens
Identifier: Q96PP9
Protein name: Guanylate-binding protein 4

Regulation collected from pathway and interaction resources:
- FOXP3 (Forkhead box protein P3) regulates transcription of GBP4 [HTRIdb; PMID 20554955]

Intercellular roles and location: intracellular, transmembrane